Carboxyspermidine
KEGG compound C18172
Also called: 2-Amino-4-[(4-aminobutyl)amino]-butanoic acid

[Properties]
Formula: C8H19N3O2
Exact mass: 189.1477
Mol weight: 189.26

[Reactions]
Putrescine + L-Aspartate 4-semialdehyde + NADPH + H+ <=> Carboxyspermidine + H2O + NADP+ (R09079, EC 1.5.1.43)
Carboxyspermidine <=> Spermidine + CO2 (R09081, EC 4.1.1.96)

[Pathways]
Arginine and proline metabolism (map00330)
Metabolic pathways (map01100)

[Cross-references]
PubChem: 96024388
